Data on one enzyme class from the literature (BRENDA)
Substrates and products in Escherichia coli: UDP-N-acetyl-D-glucosamine + 2 NAD+ + H2O -> UDP-N-acetyl-2-amino-2-deoxy-D-glucuronate + 2 NADH + 2 H+ [Wang 2012]
Metals and ions in Escherichia coli: Co2+ (inhibition) [Wang 2012]; Fe3+ (inhibition) [Wang 2012]; K+ (enhancing activity) [Wang 2012]; Mn2+ (inhibition) [Wang 2012]; NH4+ (enhancing activity) [Wang 2012]; Ni2+ (inhibition) [Wang 2012]; Zn2+ (inhibition) [Wang 2012]
KM in Escherichia coli: 0.84 mM for UDP-N-acetyl-D-glucosamine (pH 8, 37°C) [Wang 2012]; 4.16 mM for NAD+ (pH 8, 37°C) [Wang 2012]
kcat in Escherichia coli: 0.97 s-1 for UDP-N-acetyl-D-glucosamine (pH 8, 37°C) [Wang 2012]; 1.41 s-1 for NAD+ (pH 8, 37°C) [Wang 2012]
Molecular weight in Escherichia coli: 50500 Da (calculated from cDNA) [Wang 2012]; 51500 Da (SDS-PAGE, His-tagged gnaA) [Wang 2012]
pH optimum in Escherichia coli: 8 [Wang 2012]
Temperature optimum in Escherichia coli: 37 °C [Wang 2012]
Temperature range in Escherichia coli: 50 °C (no activity above 50°C) [Wang 2012]
Cloning in Escherichia coli: expressed in Escherichia coli [Wang 2012]
Natural substrates and products in Salmonella enterica subsp. enterica serovar Typhi: UDP-N-acetyl-D-glucosamine + NAD+ + H2O -> UDP-N-acetyl-2-amino-2-deoxy-D-glucuronate + NADH (the enzyme is involved in the biosynthesis of the Vi antigen, a clinically important vaccine antigen, in Salmonella typhi, pathway overview) [Zhang 2006]
Substrates and products in Salmonella enterica subsp. enterica serovar Typhi: determination of substrate specificity, no or poor activity with UDP-D-glucose, UDP-D-galactose, and UDP-D-galactosamine, overview [Zhang 2006]; UDP-N-acetyl-D-glucosamine + NAD+ + H2O -> UDP-N-acetyl-2-amino-2-deoxy-D-glucuronate + NADH (product: product determination by NMR) [Zhang 2006]
Cofactors in Salmonella enterica subsp. enterica serovar Typhi: NAD+ [Zhang 2006]
Metals and ions in Salmonella enterica subsp. enterica serovar Typhi: Mg2+ [Zhang 2006]
KM in Salmonella enterica subsp. enterica serovar Typhi: 0.077 mM for UDP-N-acetyl-D-glucosamine (pH 7.5, 25°C, recombinant enzyme) [Zhang 2006]; 0.276 mM for NAD+ (pH 7.5, 25°C, recombinant enzyme) [Zhang 2006]
kcat in Salmonella enterica subsp. enterica serovar Typhi: 15.5 s-1 for NAD+ (pH 7.5, 25°C, recombinant enzyme) [Zhang 2006]; 15.5 s-1 for UDP-N-acetyl-D-glucosamine (pH 7.5, 25°C, recombinant enzyme) [Zhang 2006]
Subunits in Salmonella enterica subsp. enterica serovar Typhi: trimer (3 * 47675, subunit amino acid sequence calculation) [Zhang 2006]
Molecular weight in Salmonella enterica subsp. enterica serovar Typhi: 47675 Da (3 * 47675, subunit amino acid sequence calculation) [Zhang 2006]; 120500 Da (recombinant enzyme, gel filtration) [Zhang 2006]
pH optimum in Salmonella enterica subsp. enterica serovar Typhi: 7.2 [Zhang 2006]
pH range in Salmonella enterica subsp. enterica serovar Typhi: 6-8.4 (inactive above pH 8.4) [Zhang 2006]
Temperature optimum in Salmonella enterica subsp. enterica serovar Typhi: 25-30 °C (assay at) [Zhang 2006]
Storage in Salmonella enterica subsp. enterica serovar Typhi: -80°C, purified recombinant enzyme, in presence of 10 mM DTT, stable, even to multiple freeze-thaw cycles [Zhang 2006]
Cloning in Salmonella enterica subsp. enterica serovar Typhi: gene tviB located in the viaB locus, genetic organization, expression as C-terminally His6-tagged enzyme in Escherichia coli strain BL21(DE3) [Zhang 2006]
Purification in Salmonella enterica subsp. enterica serovar Typhi: recombinant C-terminally His6-tagged TviB from Escherichia coli strain BL21(DE3) by two steps of anion exchange chromatography, affinity chromatography, and gel filtration, inactive oligomeric forms of the enzym eis removed in gel filtration, to near homogeneity [Zhang 2006]
Substrates and products in Pseudomonas aeruginosa: UDP-N-acetyl-D-glucosamine + 2 NAD+ + H2O -> UDP-N-acetyl-2-amino-2-deoxy-D-glucuronate + 2 NADH + 2 H+ [Miller 2004]
Cofactors in Pseudomonas aeruginosa: NAD+ [Miller 2004]
Metals and ions in Pseudomonas aeruginosa: K+ (or NH4+, required) [Miller 2004]
Activators (+) in Pseudomonas aeruginosa: tetramethylammonium, dimethylammonium or sodium slats do not substitute for NH4+ or K+ [Miller 2004]; NH4+ (or K+, required) [Miller 2004]
KM in Pseudomonas aeruginosa: positive cooperativity with respect to substrate binding, Hill coefficient 1.8 [Miller 2004]
Subunits in Pseudomonas aeruginosa: trimer (3 * 50300, SDS-PAGE) [Miller 2004]
Molecular weight in Pseudomonas aeruginosa: 50300 Da (3 * 50300, SDS-PAGE) [Miller 2004]; 153000 Da (dynamic light scattering) [Miller 2004]; 162000 Da (gel filtration) [Miller 2004]
pH optimum in Pseudomonas aeruginosa: 8-9 [Miller 2004]
Temperature optimum in Pseudomonas aeruginosa: 33-37 °C [Miller 2004]
pI in Pseudomonas aeruginosa: 5.5 (isoelectric focusing) [Miller 2004]; 6 (predicted from gene sequence) [Miller 2004]
Storage in Pseudomonas aeruginosa: -20°C, 25% glycerol, stable for months [Miller 2004]
Purification in Pseudomonas aeruginosa: recombinant protein with His-tag [Miller 2004]
Natural substrates and products in Micrococcus luteus: UDP-N-acetyl-D-glucosamine + 2 NAD+ + H2O -> UDP-N-acetyl-2-amino-2-deoxy-D-glucuronate + 2 NADH + 2 H+ [Kawamura 1985]
Cofactors in Micrococcus luteus: NAD+ [Kawamura 1985]
Activators (+) in Micrococcus luteus: dithiothreitol (and the particulate fraction required for full activity) [Kawamura 1985]
Inhibitors (-) in Micrococcus luteus: ethanol (10 mM, more than 90% inhibition) [Kawamura 1985]; N-acetylglucosamine 1-phosphate [Kawamura 1985]; p-chloromercuribenzoate (0.027 mM, complete inhibition) [Kawamura 1985]
KM in Micrococcus luteus: 0.28 mM for UDP-N-acetyl-D-glucosamine [Kawamura 1985]; 1.43 mM for NAD+ [Kawamura 1985]
Specific activity in Micrococcus luteus: 41 µmol/min/mg [Kawamura 1985]
pH optimum in Micrococcus luteus: 8.8 (above, Tris buffer) [Kawamura 1985]; 10 (above, glycine-NaOH buffer) [Kawamura 1985]
Stability in Micrococcus luteus: ammonium sulfate protects against inactivation during storage and incubation [Kawamura 1985]; monovalent cations protect against inactivation during incubation [Kawamura 1985]
Storage in Micrococcus luteus: 4°C, 1 M (NH4)2SO4, stable for more than 3 weeks [Kawamura 1985]
Purification in Micrococcus luteus: partial [Kawamura 1985]
Natural substrates and products in Alcaligenes sp.: UDP-N-acetyl-D-glucosamine + 2 NAD+ + H2O -> UDP-N-acetyl-2-amino-2-deoxy-D-glucuronate + 2 NADH + 2 H+ [Fan 1969]
Substrates and products in Alcaligenes sp.: UDP-D-glucose + NADP+ -> ? (at 10% the rate of UDP-N-acetyl-D-glucosamine and NAD+) [Fan 1969]; UDP-N-acetyl-D-glucosamine + NADP+ -> UDP-N-acetyl-2-amino-2-deoxy-D-glucuronate + NADPH (at 10% the rate of NAD+) [Fan 1969]
Cofactors in Alcaligenes sp.: NAD+ [Fan 1969]; NADP+ (reduced at 10% the rate of NAD+) [Fan 1969]
Inhibitors (-) in Alcaligenes sp.: NADH (competitive to NAD+) [Fan 1969]
KM in Alcaligenes sp.: 0.5 mM for UDP-N-acetyl-D-glucosamine [Fan 1969]; 1.5 mM for NAD+ [Fan 1969]
pH optimum in Alcaligenes sp.: 9 (glycine buffer) [Fan 1969]
Substrates and products in Bacillus cereus: no substrate: UDP-glucose, UDP-galactose, and UDP-N-acetylgalactosamine [Gu 2010]; UDP-N-acetyl-D-glucosamine + 2 NAD+ + H2O -> UDP-N-acetyl-2-amino-2-deoxy-D-glucuronate + 2 NADH + 2 H+ [Gu 2010]
Subunits in Bacillus cereus: x * 47000, SDS-PAGE [Gu 2010]
Molecular weight in Bacillus cereus: 47000 Da (x * 47000, SDS-PAGE) [Gu 2010]
Cloning in Bacillus cereus: expression in Escherichia coli [Gu 2010]
Natural substrates and products in Citrobacter freundii: UDP-N-acetyl-D-glucosamine + 2 NAD+ + H2O -> UDP-N-acetyl-2-amino-2-deoxy-D-glucuronate + 2 NADH + 2 H+ [Wheat 1976]

Enzyme: EC 1.1.1.136: UDP-N-acetylglucosamine 6-dehydrogenase.
Synonyms: dehydrogenase, uridine diphosphoacetylglucosamine, gnaA, O180 O antigen, TviB, UDP-2-acetamido-2-deoxy-D-glucose:NAD oxidoreductase, UDP-GlcNAc 6-dehydrogenase, UDP-GlcNAc dehydrogenase, UDP-N-acetylglucosamine C-6 dehydrogenase, UDPacetylglucosamine dehydrogenase, UGlcNAcDH, uridine 5'-diphosphate-N-acetyl-D-glucosamine oxidoreductase, uridine diphosphoacetylglucosamine dehydrogenase, WbpA
KEGG pathways: Amino sugar and nucleotide sugar metabolism
MetaCyc pathways: UDP-2,3-diacetamido-2,3-dideoxy-alpha-D-mannuronate biosynthesis; UDP-N-acetyl-alpha-D-galactosaminuronate biosynthesis
Protein in Escherichia coli: studied in [Wang 2012]
Names used in Escherichia coli: gnaA [Wang 2012]; O180 O antigen [Wang 2012]; UDP-GlcNAc 6-dehydrogenase [Wang 2012]
Protein in Salmonella enterica subsp. enterica serovar Typhi: ATCC 700931, gene tviB [Zhang 2006]
Names used in Salmonella enterica subsp. enterica serovar Typhi: TviB [Zhang 2006]; UDP-N-acetylglucosamine C-6 dehydrogenase [Zhang 2006]
Protein in Pseudomonas aeruginosa: studied in [Miller 2004]
Names used in Pseudomonas aeruginosa: WbpA [Miller 2004]
Protein in Micrococcus luteus: ATCC 4698 [Kawamura 1985]
Protein in Alcaligenes sp.: i.e. Achromobacter georgiopolitanum, wild-type and capsuleless mutant [Fan 1969]
Protein in Bacillus cereus: UGlcNAcDH (A7GKX6) [Gu 2010]
Names used in Bacillus cereus: UGlcNAcDH [Gu 2010]
Protein in Citrobacter freundii: ATCC 10053 [Wheat 1976]

References:
[Kawamura 1985] Kawamura, T.; Ichihara, N.; Sugiyama, S.; Yokota, H.; Ishimoto, N.; Ito, E. Biosynthesis of UDP-N-acetyl-D-glucosaminuronic acid and UDP-N-acetyl-D-mannosaminuronic acid in Micrococcus luteus (1985), J. Biochem., 98, 105-116.
[Fan 1969] Fan, D.F.; John, C.E.; Zalitis, J.; Feingold, D.S.; Arch. Biochem. Biophys. 135, 45-49 (1969) UDPacetylglucosamine dehydrogenase from Achromobacter georgiopolitanum
[Wheat 1976] Wheat, R.W.; Barrow, R.O.; Land, G.A. Cellular localization of uridine 5-diphosphate-N-acetyl-D-glucosamine oxidoreductase activity in Citrobacter freundii (1976), J. Bacteriol., 127, 1032-1035.
[Miller 2004] Miller, W.L.; Wenzel, C.Q.; Daniels, C.; Larocque, S.; Brisson, J.R.; Lam, J.S. Biochemical characterization of WbpA, a UDP-N-acetyl-D-glucosamine 6-dehydrogenase involved in O-antigen biosynthesis in Pseudomonas aeruginosa PAO1 (2004), J. Biol. Chem., 279, 37551-37558.
[Zhang 2006] Zhang, H.; Zhou, Y.; Bao, H.; Liu, H.W. Vi antigen biosynthesis in Salmonella typhi: characterization of UDP-N-acetylglucosamine C-6 dehydrogenase (TviB) and UDP-N-acetylglucosaminuronic acid C-4 epimerase (TviC) (2006), Biochemistry, 45, 8163-8173.
[Gu 2010] Gu, X.; Glushka, J.; Lee, S.G.; Bar-Peled, M. Biosynthesis of a new UDP-sugar, UDP-2-acetamido-2-deoxyxylose, in the human pathogen Bacillus cereus subspecies cytotoxis NVH 391-98 (2010), J. Biol. Chem., 285, 24825-24833.
[Wang 2012] Wang, Q.; Perepelov, A.V.; Beutin, L.; Senchenkova, S.N.; Xu, Y.; Shashkov, A.S.; Ding, P.; Knirel, Y.A.; Feng, L. Structural and genetic characterization of the Escherichia coli O180 O antigen and identification of a UDP-GlcNAc 6-dehydrogenase (2012), Glycobiology, 22, 1321-1331.